Organism: Bacteria and Archaea
Source: COG database 2024

Orthologous groups:
- GadA: Glutamate or tyrosine decarboxylase or a related PLP-dependent protein (COG0076; category amino acid transport and metabolism; PDB 1XEY)
- CoaE: Dephospho-CoA kinase (COG0237; category coenzyme transport and metabolism; PDB 1JJV)
- PanB: Ketopantoate hydroxymethyltransferase (COG0413; category coenzyme transport and metabolism; PDB 3VAV)
- PanC: Panthothenate synthetase (COG0414; category coenzyme transport and metabolism; PMID 17968677; PDB 1DIN)
- CoaBC: Phosphopantothenoylcysteine synthetase/decarboxylase CoaBC (COG0452; category coenzyme transport and metabolism; PDB 3QJG)
- CoaD: Phosphopantetheine adenylyltransferase (COG0669; category coenzyme transport and metabolism; PDB 3F3M)
- PanD: Aspartate 1-decarboxylase (COG0853; category coenzyme transport and metabolism; PDB 1AW8)
- CAB4: Phosphopantetheine adenylyltransferase (COG1019; category coenzyme transport and metabolism; PDB 3DO8)
- CoaA: Pantothenate kinase (COG1072; category coenzyme transport and metabolism; PDB 2GA8)
- aPPS: Archaeal phosphopantothenate synthetase (COG1701; category coenzyme transport and metabolism; PMID 19666462, 22940806; PDB 3WDK)
- Archaeal pantoate kinase (COG1829; category coenzyme transport and metabolism; PMID 22865846; PDB 6JBC)
- PanE: Ketopantoate reductase (COG1893; category coenzyme transport and metabolism; PDB 1BG6)
- PanK: Pantothenate kinase (COG5146; category coenzyme transport and metabolism; PDB 6UJ5)

Pathway or functional system: Pantothenate/CoA biosynthesis
